Untargeted metabolomic analysis in cats with naturally occurring inflammatory bowel disease and alimentary small cell lymphoma
Untargeted metabolomic analysis in cats with naturally occurring inflammatory bowel disease and alimentary small cell lymphoma. Sina Marsilio, et al. Sci Rep. 2021;11:9198. PMC8080598, F3

Glutathione salvage pathway. This figure details the metabolism of gamma-glutamyl amino acids to glutathione, a major cellular defense mechanism of oxidative stress.
